Enzyme: memapsin 2
EC 3.4.23.46
Class: Hydrolases > Acting on peptide bonds (peptidases) > Aspartic endopeptidases
Also called: beta-secretase; beta-site Alzheimer's amyloid precursor protein cleaving enzyme 1 (BACE1)

## Reaction
- Broad endopeptidase specificity. Cleaves Glu-Val-Asn-Leu!Asp-Ala-Glu-Phe in the Swedish variant of Alzheimer's amyloid precursor protein

## Comment
- Suggested to be the major "beta-secretase" responsible for the cleavage of the beta-amyloid precursor protein to form the amyloidogenic beta-peptide that is implicated in the pathology of Alzheimer's disease. In peptidase family A1 but is atypical in containing a C-terminal membrane-spanning domain.

## Orthologs
- beta-site APP-cleaving enzyme 1 (memapsin 2) (BACE1, K04521): human BACE1

## History
- EC 3.4.23.46 created 2003

## References
- Turner RT 3rd et al. Subsite specificity of memapsin 2 (beta-secretase): implications for inhibitor design. Biochemistry 40:10001-6 (2001) PMID:11513577
- Hong L et al. Crystal structure of memapsin 2 (beta-secretase) in complex with an inhibitor OM00-3. Biochemistry 41:10963-7 (2002) PMID:12206667
